Cell–cell communication and partial EMT
Implications of the Hybrid Epithelial/Mesenchymal Phenotype in Metastasis. Mohit Kumar Jolly, et al. Front Oncol. 2015;5:155. PMC4507461, F8

Cell–cell communication and partial EMT. (A) Coupling of EMT circuit with Notch circuit. Notch pathway, when activated by Jagged or Delta, belonging to neighboring cell, can activate Jagged and Notch, but inhibit Delta. EMT circuit couples with Notch circuit in many ways – miR-200 inhibits Jagged1, miR-34 inhibits both Notch and Delta, and NICD can activate SNAIL to drive EMT. (B) Notch-Delta signaling between two cells induces opposite fates in them – one cell behaves as a Sender (high Delta, low Notch) and the other a Receiver (high Notch, low Delta). Due to this lateral inhibition, it can promote “salt-and-pepper” based patterns. (C) Notch-Jagged signaling between two cells induces similar fates in them – lateral induction – and thus leads to patterns with all cells with the same fate. (D) (Left) cells in a partial EMT and interacting via N-D signaling might not be spatially close to each other, because N-D signaling inhibits two neighbors to adopt the same fate. (right) Cells in a partial EMT and interacting via N-J signaling can mutually stabilize the E/M phenotype and stay together as a cluster. Figure adapted from Ref. ().

Candidate Homo sapiens genes, from OCR of the figure and alias matching: PSMB6, YY1, DLL1, NOTCH1, NOTCH2, NOTCH3, NOTCH4, ITK, SLC22A3, SNAI1, H3-4
